Pathway: L-leucine degradation
Organism: Bacillus licheniformis

Class: Amino-acid degradation

Sub-pathway: 4-methyl-2-oxopentanoate from L-leucine (dehydrogenase route)
Step 1 of 1: Leucine dehydrogenase, gene ldh, UniProt Q53560, EC 1.4.1.9
  L-leucine + NAD(+) + H2O = 4-methyl-2-oxopentanoate + NH4(+) + NADH + H(+) [RHEA:12220] PMID:8597545
  Evidence for the pathway: experimental (PMID:8597545)
